Fluorobenzoate degradation

ModelSEED model template for archaea, version 6. Each reaction is followed by the functional roles that bring it into a model.

ATP + CoA + 4-Chlorobenzoate => PPi + AMP + 4-Chlorobenzoyl-CoA (rxn02764; conditional)
NADP + Cl- + 4-Chlorobenzoyl-CoA <=> NADPH + 2,4-Dichlorobenzoyl-CoA (rxn03588; conditional)
ATP + CoA + 2,4-Dichlorobenzoate => PPi + AMP + 2,4-Dichlorobenzoyl-CoA (rxn03751; conditional)
NADH + O2 + H+ + 2-Chlorobenzoate => NAD + CO2 + Catechol + Cl- (rxn05924; conditional)
NADH + 2-Bromomaleylacetate <=> NAD + HBr + Maleylacetate (rxn07595; conditional)
NADH + O2 + H+ + 2-Fluorobenzoate => NAD + 2-Fluorocyclohexadiene-cis,cis-1,2-diol-1-carboxylate (rxn07889; conditional)
NADH + O2 + H+ + 2-Fluorobenzoate => NAD + 6-Fluorocyclohexadiene-cis,cis-1,2-diol-1-carboxylate (rxn07890; conditional)
NADH + O2 + H+ + Fluorobenzene => NAD + 4-Fluorocyclohexadiene-cis,cis-1,2-diol (rxn07892; conditional)
NAD + 4-Fluorocyclohexadiene-cis,cis-1,2-diol <=> NADH + H+ + 4-Fluorocatechol (rxn07894; conditional)
O2 + 4-Fluorocatechol => 2 H+ + 3-Fluoro-cis,cis-muconate (rxn07903; conditional)
H+ + 3-Fluoro-cis,cis-muconate <=> 4-Fluoromuconolactone (rxn07904; conditional)
H2O + 4-Fluoromuconolactone <=> 2 H+ + F- + Maleylacetate (rxn07909; conditional)
H2O + 4-Fluorobenzoyl-CoA <=> H+ + F- + 4-Hydroxybenzoyl-CoA (rxn07906; conditional)
ATP + CoA + 4-Fluorobenzoate => PPi + AMP + 4-Fluorobenzoyl-CoA (rxn07905; conditional)
NADH + O2 + H+ + Fluorobenzene => NAD + 1-Fluorocyclohexadiene-cis,cis-1,2-diol (rxn07893; conditional)
1-Fluorocyclohexadiene-cis,cis-1,2-diol <=> H+ + Catechol + F- (rxn07895; gapfilling)
NADH + O2 + H+ + 3-Fluorobenzoate => NAD + 3-Fluorocyclohexadiene-cis,cis-1,2-diol-1-carboxylate (rxn07896; conditional)
NAD + 3-Fluorocyclohexadiene-cis,cis-1,2-diol-1-carboxylate => NADH + CO2 + 3-Fluorocatechol (rxn07899; conditional)
O2 + 3-Fluorocatechol => 2 H+ + 2-Fluoro-cis,cis-muconate (rxn07902; conditional)
H+ + 2-Fluoro-cis,cis-muconate <=> 5-Fluoromuconolactone (rxn07907; conditional)
H2O + 5-Fluoromuconolactone <=> 2 H+ + F- + Maleylacetate (rxn07908; conditional)
NADH + O2 + H+ + 3-Fluorobenzoate => NAD + 5-Fluorocyclohexadiene-cis,cis-1,2-diol-1-carboxylate (rxn07897; conditional)
NAD + 5-Fluorocyclohexadiene-cis,cis-1,2-diol-1-carboxylate => NADH + CO2 + 4-Fluorocatechol (rxn07900; conditional)
NADH + O2 + H+ + 4-Fluorobenzoate => NAD + 4-Fluorocyclohexadiene-cis,cis-1,2-diol-1-carboxylate (rxn07898; conditional)
NAD + 4-Fluorocyclohexadiene-cis,cis-1,2-diol-1-carboxylate => NADH + CO2 + 4-Fluorocatechol (rxn07901; conditional)
2 H2O + Bromoxynil <=> NH3 + 3,5-Dibromo-4-hydroxybenzoate (rxn03021; conditional)
2 NADPH + O2 + 3 H+ + Bromoxynil => H2O + 2 NADP + HCN + 2,6-Dibromohydroquinone (rxn07593; conditional)
H2O + 4-Chlorobenzoyl-CoA <=> H+ + Cl- + 4-Hydroxybenzoyl-CoA (rxn06588; conditional)
H2O + Bromoxynil <=> 3,5-Dibromo-4-hydroxybenzamide (rxn07594; conditional)
H2O + 3,5-Dibromo-4-hydroxybenzamide <=> NH3 + 3,5-Dibromo-4-hydroxybenzoate (rxn07596; conditional)